EC 7.2.1.4: tetrahydromethanopterin S-methyltransferase

Other names: N(5)-methyltetrahydromethanopterin--coenzyme M methyltransferase; tetrahydromethanopterin methyltransferase
Class: Translocases (EC 7.-.-.-) > Catalysing the translocation of inorganic cations (EC 7.2.-.-) > Linked to oxidoreductase reactions (EC 7.2.1.-)
Reaction catalysed:
- 5-methyl-5,6,7,8-tetrahydromethanopterin + coenzyme M + 2 Na(+)(in) = 5,6,7,8-tetrahydromethanopterin + methyl-coenzyme M + 2 Na(+)(out)
Rhea reactions: 5-methyl-5,6,7,8-tetrahydromethanopterin + coenzyme M + 2 Na(+)(in) = 5,6,7,8-tetrahydromethanopterin + methyl-coenzyme M + 2 Na(+)(out) (RHEA:53492)
Comments:
- Involved in the formation of methane from CO in methanogenic archaea.
- The reaction involves the export of one or two sodium ions.
- The enzyme from the archaeon Methanobacterium thermoautotrophicum is a membrane-associated multienzyme complex composed of eight different subunits, and contains a 5'-hydroxybenzimidazolyl-cobamide cofactor, to which the methyl group is attached during the transfer.
- A soluble enzyme that is induced by the presence of CO has been reported as well.
- Formerly EC 2.1.1.86.
Cofactors recorded on its proteins: 5-hydroxybenzimidazolylcob(I)amide (20)
Pathways recorded on its proteins:
- One-carbon metabolism; methanogenesis from CO(2); methyl-coenzyme M from 5,10-methylene-5,6,7,8-tetrahydromethanopterin (91)

Swiss-Prot proteins (93 in 22 organisms):
- Methanobrevibacter ruminantium (strain ATCC 35063 / DSM 1093 / JCM 13430 / OCM 146 / M1) (Methanobacterium ruminantium): mtrA1 (D3E045), mtrA2 (D3E0P6)
- Methanocaldococcus fervens (strain DSM 4213 / JCM 15782 / AG86) (Methanococcus fervens): mtrA (C7P879)
- Methanocaldococcus jannaschii (strain ATCC 43067 / DSM 2661 / JAL-1 / JCM 10045 / NBRC 100440) (Methanococcus jannaschii): mtrA (Q58261), mtrB (Q58260), mtrC (Q58259), mtrD (Q58258), mtrE (Q58257), mtrF (Q58262), mtrG (Q58263), mtrH (Q58264)
- Methanococcoides burtonii (strain DSM 6242 / NBRC 107633 / OCM 468 / ACE-M): mtrE (Q12VU4)
- Methanococcus aeolicus (strain ATCC BAA-1280 / DSM 17508 / OCM 812 / Nankai-3): mtrA (A6UWH7), mtrB (A6UWH6), mtrE (A6UWH3), mtrH (A6UWI0)
- Methanococcus maripaludis (strain C5 / ATCC BAA-1333): mtrB (A4FVW2), mtrC (A4FVW3), mtrE (A4FVW5), mtrH (A4FVV8)
- Methanococcus maripaludis (strain C7 / ATCC BAA-1331): mtrA (A6VHF2), mtrB (A6VHF1), mtrC (A6VHF0), mtrE (A6VHE8)
- Methanococcus maripaludis (strain DSM 14266 / JCM 13030 / NBRC 101832 / S2 / LL): mtrA (Q6LWZ0), mtrB (Q6LWZ1), mtrC (Q6LWZ2), mtrD (Q6LWZ3), mtrE (Q6LWZ4), mtrG (Q6LWY8), mtrH (Q6LWY7)
- Methanococcus vannielii: mtrE (Q50830)
- Methanococcus vannielii (strain ATCC 35089 / DSM 1224 / JCM 13029 / OCM 148 / SB): mtrB (A6UQK9), mtrC (A6UQK8), mtrE (A6UQK6), mtrH (A6UQL3)
- Methanococcus voltae (strain ATCC BAA-1334 / A3): mtrA (D7DUI0)
- Methanohalobium evestigatum (strain ATCC BAA-1072 / DSM 3721 / NBRC 107634 / OCM 161 / Z-7303): mtrA (D7EBK7)
- Methanohalophilus mahii (strain ATCC 35705 / DSM 5219 / SLP): mtrA (D5E7Y7)
- Methanopyrus kandleri (strain AV19 / DSM 6324 / JCM 9639 / NBRC 100938): mtrA (O32867), mtrB (O32866), mtrC (O32865), mtrD (O32864), mtrE (Q49606), mtrF (Q8TVA7), mtrG (O32868), mtrH (O32869)
- Methanosarcina acetivorans (strain ATCC 35395 / DSM 2834 / JCM 12185 / C2A): mtrA (Q8TU03), mtrB (Q8TU02), mtrC (Q8TU01), mtrD (Q8TU00), mtrE (Q8TTZ9), mtrF (Q8TU04), mtrG (Q8TU05), mtrH (Q8TU06)
- Methanosarcina barkeri (strain Fusaro / DSM 804): mtrA (Q9Y8K4), mtrB (Q9Y8K3), mtrC (Q9Y8K2), mtrD (Q9Y8K1), mtrE (Q9Y8K0), mtrF (Q9Y8K5), mtrG (Q9Y8K6), mtrH (O93716)
- Methanosarcina mazei (strain ATCC BAA-159 / DSM 3647 / Goe1 / Go1 / JCM 11833 / OCM 88) (Methanosarcina frisia): mtrA (O59640), mtrB (P80655), mtrC (O59638), mtrD (P80653), mtrE (P80651), mtrF (P80654), mtrG (P80656), mtrH (P80650), P80652
- Methanosphaera stadtmanae (strain ATCC 43021 / DSM 3091 / JCM 11832 / MCB-3): mtrA (Q2NI29)
- Methanospirillum hungatei JF-1 (strain ATCC 27890 / DSM 864 / NBRC 100397 / JF-1): mtrA (Q2FRN2)
- Methanothermobacter marburgensis (strain ATCC BAA-927 / DSM 2133 / JCM 14651 / NBRC 100331 / OCM 82 / Marburg) (Methanobacterium thermoautotrophicum): mtrA1 (P80184), mtrA2 (D9PXT1), mtrB (Q59584), mtrC (P80185), mtrD (P80183), mtrE (P80186), mtrF (Q50773), mtrG (Q50774), mtrH (P80187)
- Methanothermobacter thermautotrophicus (strain ATCC 29096 / DSM 1053 / JCM 10044 / NBRC 100330 / Delta H) (Methanobacterium thermoautotrophicum): mtrA1 (O27227), mtrA2 (O27134), mtrB (O27228), mtrC (O27229), mtrD (O27230), mtrE (O27231), mtrF (O27226), mtrG (O27225), mtrH (O27224)
- Methanothermus fervidus: mtrE (Q49176)
